Pathway figure: Flip/flop mating-type switching in the methylotrophic yeast Ogataea polymorpha is regulated by an Efg1-Rme1-Ste12 pathway
Paper: Flip/flop mating-type switching in the methylotrophic yeast Ogataea polymorpha is regulated by an Efg1-Rme1-Ste12 pathway. Sara J. Hanson, et al. PLoS Genet. 2017 Nov;13(11):e1007092. PMC5720833, F7
Candidate Homo sapiens genes, from OCR of the figure and alias matching: RAD17, PROK2, RAD51, DDIT4

Caption: . Model for regulation of mating-type switching and the mating response in O. polymorpha.
